A drug

[Properties]
Component: Sulopenem etzadroxil, Probenecid

[Efficacy]
Anti-infective

[Diseases]
Uncomplicated urinary tract infection

Name of this drug: Sulopenem etzadroxil and probenecid
KEGG drug D12976
Also called: Orlynvah (TN)

[Products]
ORLYNVAH (ITERUM THERAPEUTICS US LIMITED)

[Classification]
New drug approvals in the USA [br08319.html] > New molecular entities and new therapeutic biological products
New drug approvals in the USA, Europe and Japan [br08328.html] > Approval dates by FDA, EMA and PMDA

[Comment]
Product: D12976<US>

[Cross-references]
PubChem: 504099492
